ITCH and UBR5 catalyzed branched-linked polyubiquitination of TXNIP (Human).
GO-CAM causal activity model. Organism: Homo sapiens.
Gene products: ITCH, TXNIP, UBR5

Activities in causal order:
1. ubiquitin-ubiquitin ligase activity, enabled by ITCH [direct assay: PMID 29378950]
   input: TXNIP [PMID 29378950]
   part of: protein branched polyubiquitination (part of proteasome-mediated ubiquitin-dependent protein catabolic process) [PMID 29378950]
   provides input for step 2 (UBR5 ubiquitin-ubiquitin ligase activity) [direct assay: PMID 29378950]

2. ubiquitin-ubiquitin ligase activity, enabled by UBR5 [direct assay: PMID 29378950]
   input: TXNIP [PMID 29378950]
   part of: protein branched polyubiquitination (part of proteasome-mediated ubiquitin-dependent protein catabolic process) [PMID 29378950]
   directly negatively regulates (-) step 3 (TXNIP enzyme inhibitor activity) [direct assay: PMID 29378950]

3. enzyme inhibitor activity, enabled by TXNIP [direct assay: PMID 17603038]
   occurs in: cytoplasm [PMID 14632196]
   part of: response to oxidative stress [PMID 17603038]